Relations of Homo sapiens SLC9A4 in Comparative Toxicogenomics Database, through Pathway Commons
This database curates links between chemicals and genes. Its gene-to-gene pairs are inferred by rule, often only because both genes are linked to the same chemical, so the cited papers may not show a direct effect.

SLC9A4 is affected by 17beta-estradiol [PMID 19484750, 31614463]; Aflatoxin B2 alpha [PMID 30157460]; CGP 52608 [PMID 28238834]; N(alpha)-methyl-L-tryptophan [PMID 31054353]; S-(1,2-dichlorovinyl)-L-cysteine [PMID 35811015]; aflatoxin B1 [PMID 27153756]; benzo[a]pyrene [PMID 27901495]; caffeine [PMID 35688186]; lipopolysaccharide [PMID 35811015]; sodium arsenite [PMID 34032870].
SLC9A4 is in a complex with RORA.